Glutathione deficiency in the pathogenesis of SARS-CoV-2 infection and its effects upon the host immune response in severe COVID-19 disease
Glutathione deficiency in the pathogenesis of SARS-CoV-2 infection and its effects upon the host immune response in severe COVID-19 disease. Carlos A. Labarrere, et al. Front Microbiol. 2022;13:979719. PMC9582773, F2

Severe acute respiratory syndrome coronavirus 2 (SARS-CoV-2) pulmonary infection, oxidative stress and antioxidant defenses. [1] After entry of SARS-CoV-2 into the alveolus, viruses invade type II alveolar cells through angiotensin-converting enzyme 2 receptors (ACE2) and glycosaminoglycans (GAGs), and infected cells increase reactive oxygen species (ROS) production, reduce Kelch-like ECH-associated protein 1 (Keap1)-Nuclear factor erythroid 2-related factor 2 (Nrf2)-antioxidant response element (ARE) redox regulator pathway and become defective for surfactant production. Infected cells activate nuclear factor (NF)-κB and release cytokines like interleukin (IL)-8. Alveolar type I cells augment ROS production via toll-like receptors (TLRs) 2 and 4. SARS-CoV-2 enhances neutrophil extracellular trap (NET) release and increases ROS production [2] SARS-CoV-2 augments macrophage’s ROS production, inhibiting Nrf2 activation and enhancing NF-κB upregulation. ROS are counterbalanced by enzymes like superoxide dismutase (SOD), catalase (Cat), glutathione S-transferase (GST) and glutathione peroxidase (GPx) to protect cells from oxidative damage caused by nicotinamide adenine-dinucleotide phosphate (NADPH) oxidase 2 (NOX2), superoxide (O2−), hydrogen peroxide (H2O2), and myeloperoxidase (MPO). Capillary neutrophils migrate to and from alveoli by trans-endothelial (TEM) and reverse transmigration (rTEM), respectively. SARS-CoV-2 infection can cause excessive ROS production in capillaries, red blood cell (RBC) dysfunction, thrombosis and alveolar damage. [3] SARS-CoV-2-infected macrophages (via ACE2 and TLRs) reduce enzymes like SOD and Cat, among others, and activate NF-κB. NOX2 activation increases ROS production that enhance NF-κB activation. Activated alveolar macrophages release increased levels of IL-1β, IL-6, IL-8 and tumor necrosis factor (TNF)-α. Glutathione (GSH) precursors (Cystine, cysteine, N-acetyl cysteine, NAC), and selenium (Se) restore GSH and GPx, respectively, to counteract the effects of ROS. [4] Alveolar macrophages engulf SARS-CoV-2-infected apoptotic cells via Fc (γ/α/μ) and scavenger receptors and/or pattern recognition protein receptors (PRPRs) leading to increased ROS production, NFκB activation and cytokine release; and infected alveolar type II cells enhance inflammation. [5] Neutrophils contribute to O2− production, lipid peroxidation and increased oxidative stress, Keap-1-Nrf2-ARE signaling pathway reduction and NFκB activation promoting cytokine storm. Abbreviations: TMPRSS2: Transmembrane protease Serine 2; PRPs: pattern recognition proteins.

Text mining of the figure suggests these Homo sapiens genes: MPO, CAT, KEAP1, GSN, TLR9, TLR7, ACE, TMPRSS2, TNF, CRP
